Regulon: LexA regulon
Organism: Mycobacterium tuberculosis H37Rv
Source: CollecTF
Regulator gene: A0QVY5

Repressed targets (30):
- recA (Rv2737c), recombinase A: site TCGAACAGGTGTTCGG at NC_000962.3:3051532-3051547, Beta-gal reporter assay, Site directed mutagenesis, PMID 12029045; site TCGAACAGGTGTTCGG at NC_000962.3:3051532-3051547, Consensus search, DNA-array expression analysis, PMID 12029045
- RVBD_1378c: site TCGAACACATGTTCGATT at NC_018143.1:1552514-1552531, Beta-gal reporter assay, ChIP-Seq, qRT-PCR [RNA] [PMID:22528497 ], PMID 22528497
- RVBD_3074: site TCGAACACATGTTCGAGA at NC_018143.1:3436768-3436785, Beta-gal reporter assay, ChIP-Seq, qRT-PCR [RNA] [PMID:22528497 ], PMID 22528497; site TCGAACACATGTTCGAGA at NC_018143.1:3436768-3436785, ChIP-PCR, ChIP-Seq [PMID:22528497 ], PMID 22528497
- RVBD_3370c: site TCGAACAATTGTTCGATA at NC_018143.1:3784970-3784987, Beta-gal reporter assay, ChIP-Seq, qRT-PCR [RNA] [PMID:22528497 ], PMID 22528497
- RVBD_2719c: site TCGAACACATGTTTGATT at NC_018143.1:3031750-3031767, Beta-gal reporter assay, ChIP-Seq, qRT-PCR [RNA] [PMID:22528497 ], PMID 22528497; site CCGAACATTTGATCGAAG at NC_018143.1:3031617-3031634, Beta-gal reporter assay, ChIP-Seq, qRT-PCR [RNA] [PMID:22528497 ], PMID 22528497; site TCGAACACATGAGTGACT at NC_018143.1:3031596-3031613, Beta-gal reporter assay, ChIP-Seq, qRT-PCR [RNA] [PMID:22528497 ], PMID 22528497; site TCGAACACGCGAGCGATT at NC_018143.1:3031572-3031589, Beta-gal reporter assay, ChIP-Seq, qRT-PCR [RNA] [PMID:22528497 ], PMID 22528497
- RVBD_1057: site TCGAAAATATATTCGATA at NC_018143.1:1178866-1178883, Beta-gal reporter assay, ChIP-Seq, qRT-PCR [RNA] [PMID:22528497 ], PMID 22528497
- RVBD_2737c: site CCGAACACCTGTTCGATT at NC_018143.1:3051542-3051559, Beta-gal reporter assay, ChIP-Seq, qRT-PCR [RNA] [PMID:22528497 ], PMID 22528497
- RVBD_3260c: site TCGATCACTTGTTCGAAT at NC_018143.1:3640307-3640324, Beta-gal reporter assay, ChIP-Seq, qRT-PCR [RNA] [PMID:22528497 ], PMID 22528497
- RVBD_3395c: site TCGAAAATATGTTCGAAG at NC_018143.1:3811831-3811848, Beta-gal reporter assay, ChIP-Seq, qRT-PCR [RNA] [PMID:22528497 ], PMID 22528497
- RVBD_2100: site TCGCACACATGTTCGAGA at NC_018143.1:2358503-2358520, Beta-gal reporter assay, ChIP-Seq, qRT-PCR [RNA] [PMID:22528497 ], PMID 22528497
- RVBD_0071: site TCGAACTCATATTCGAAT at NC_018143.1:79475-79492, Beta-gal reporter assay, ChIP-Seq, qRT-PCR [RNA] [PMID:22528497 ], PMID 22528497
- RVBD_1000c: site TCGAACGAATGTGCGATA at NC_018143.1:1117143-1117160, Beta-gal reporter assay, ChIP-Seq, qRT-PCR [RNA] [PMID:22528497 ], PMID 22528497
- RVBD_2594c: site CCGAACAATCGTTCGATA at NC_018143.1:2925415-2925432, Beta-gal reporter assay, ChIP-Seq, qRT-PCR [RNA] [PMID:22528497 ], PMID 22528497; site GAGAACACCCGTTCGATA at NC_018143.1:2925179-2925196, Beta-gal reporter assay, ChIP-Seq, qRT-PCR [RNA] [PMID:22528497 ], PMID 22528497
Operon RVBD_2578c to RVBD_2579
  - RVBD_2578c: site TCGAACAACCGTTCTATA at NC_018143.1:2903550-2903567, Beta-gal reporter assay, ChIP-Seq, qRT-PCR [RNA] [PMID:22528497 ], PMID 22528497
  - RVBD_2579
- RVBD_0095c: site TCGCTAACATGTTCGAAT at NC_018143.1:105089-105106, Beta-gal reporter assay, ChIP-Seq, qRT-PCR [RNA] [PMID:22528497 ], PMID 22528497
- Rv1378c, hypothetical protein: site TCGAACACATGTTCGA at NC_000962.3:1552510-1552525, Consensus search, DNA-array expression analysis, PMID 12029045
- Rv3074, hypothetical protein: site TCGAACACATGTTCGA at NC_000962.3:3436771-3436786, Consensus search, DNA-array expression analysis, PMID 12029045
- dnaE2 (Rv3370c), error-prone DNA polymerase: site TCGAACAATTGTTCGA at NC_000962.3:3784790-3784805, Consensus search, DNA-array expression analysis, PMID 12029045
- Rv3776, hypothetical protein: site TCGAACGTATGTTCGA at NC_000962.3:4221081-4221096, Consensus search, DNA-array expression analysis, PMID 12029045
- Rv0336, hypothetical protein: site TCGAAAGTATGTTCGA at NC_000962.3:400160-400175, Consensus search, DNA-array expression analysis, PMID 12029045
- Rv0515, hypothetical protein: site TCGAAAGTATGTTCGA at NC_000962.3:606519-606534, Consensus search, DNA-array expression analysis, PMID 12029045
- Rv1000c, hypothetical protein: site TCGAACGAATGTGCGA at NC_000962.3:1117141-1117156, Consensus search, DNA-array expression analysis, PMID 12029045
- Rv1702c, hypothetical protein: site TCGAACATGTATTCGA at NC_000962.3:1928566-1928581, Consensus search, DNA-array expression analysis, PMID 12029045
- Rv2100, hypothetical protein: site TCGCACACATGTTCGA at NC_000962.3:2358495-2358510, Consensus search, DNA-array expression analysis, PMID 12029045
- Rv2578c, hypothetical protein: site TAGAACGGTTGTTCGA at NC_000962.3:2903540-2903555, Consensus search, DNA-array expression analysis, PMID 12029045
- dhaA (Rv2579), haloalkane dehalogenase: site TCGAACAACCGTTCTA at NC_000962.3:2903540-2903555, Consensus search, DNA-array expression analysis, PMID 12029045
- ruvC (Rv2594c), crossover junction endodeoxyribonuclease RuvC: site TCGAACGATTGTTCGG at NC_000962.3:2925405-2925420, Consensus search, DNA-array expression analysis, PMID 12029045
- lexA (Rv2720), repressor LexA: site TCGAACACATGTTTGA at NC_000962.3:3031740-3031755, Consensus search, DNA-array expression analysis, PMID 12029045
- Rv3395c, hypothetical protein: site TCGAACATATTTTCGA at NC_000962.3:3811651-3811666, Consensus search, DNA-array expression analysis, PMID 12029045
